EC 4.1.2.65: ferulate hydratase/lyase

Reaction catalysed:
- (E)-ferulate + H2O = vanillin + acetate
Other names: ferulate aldolase; vanillin synthase
Comments:
- The enzyme is located in the chloroplasts of vanilla pods of the orchid Vanilla planifolia.
- It also converts ferulic acid 4-O-beta-D-glucopyranoside to vanillin 4-O-beta-D-glucopyranoside.
Class: Lyases (EC 4.-.-.-) > Carbon-carbon lyases (EC 4.1.-.-) > Aldehyde-lyases (EC 4.1.2.-)
Rhea reactions: (E)-ferulate + H2O = vanillin + acetate (RHEA:76491); 4-O-beta-D-glucosyl-trans-ferulate + H2O = 4-O-beta-D-glucosyl-vanillin + acetate (RHEA:76503)
Pathways recorded on its proteins:
- Aromatic compound metabolism; phenylpropanoid biosynthesis (2)

Swiss-Prot proteins (2 in 2 organisms):
- Glechoma hederacea (Ground-ivy): VAN (A0A068CNX1)
- Vanilla planifolia (Vanilla): VAN (A0A0F7G352)
